MNXR183670: reaction in the MetaNetX namespace

Reaction: 5Prime-OH-Terminated-RNAs + an [RNA]-3'-cytidine-3'-phosphate = RNA-Containing-Cytidine + H2O
Not balanced or not checked.
EC numbers: 3.1.27.5 (Transferred entry: 4.6.1.18)

The same reaction in each source database:
- ModelSEED rxn40793: H2O + RNA-Containing-Cytidine = H+ + 5Prime-OH-Terminated-RNAs + RNA-3prime-Cytidine-3prime-P
